Botulinum Toxins, Type A
Homo sapiens, Comparative Toxicogenomics Database, MeSH D019274

Botulinum Toxins, Type A results in increased cleavage of protein:
- SNAP25 (PMID 22223483)

Interactions in context:
- Botulinum Toxins, Type A binds to [SV2C protein co-treated with trisialoganglioside GT1] (PMID 30016653)
- Sodium Chloride inhibits the reaction [Botulinum Toxins, Type A binds to [SV2C protein co-treated with trisialoganglioside GT1]] (PMID 30016653)

Effects on cell and tissue processes:
- Botulinum Toxins, Type A affects cell cycle, in Fibroblasts, Cells, Cultured (PMID 18555763)
- Botulinum Toxins, Type A results in increased locomotion (PMID 15572990)
- Botulinum Toxins, Type A results in decreased spontaneous synaptic transmission, in Induced Pluripotent Stem Cells, Neurons (PMID 26615023)
